Ligand: Succinic acid
Organism: Homo sapiens

Receptors in cell-cell communication lists:
- SLC13A5 (Na(+)/citrate cotransporter): listed by MEBOCOST; metabolite transporter; PMID 31882442
- SUCNR1 (Succinate receptor 1): listed by MEBOCOST; metabolite receptor; PMID 25352636, 34270263, 33916314, 26808164, 33279412, 34301438, 29894669, 34233171
- TRPC6 (Short transient receptor potential channel 6): listed by MEBOCOST; metabolite receptor